A lipid-related gene of Arabidopsis thaliana (LIPID MAPS Proteome Database).

Similarity: Belongs to the small GTPase superfamily. Arf family.
GO function: GTP binding (ISS); phospholipase activator activity (TAS)
GO process: positive regulation of catalytic activity (TAS); small GTPase mediated signal transduction (IEA)
GO component: Golgi apparatus (IDA)
Domains: P-loop containing nucleoside triphosphate hydrolase; Small GTP-binding protein domain; Small GTPase superfamily, ARF type; Small GTPase superfamily, ARF/SAR type

Together, these records describe ARFA1B, ADP-ribosylation factor A1B (Arabidopsis thaliana).